RHEA:21844: glutamine N-phenylacetyltransferase

Enzyme classification: EC 2.3.1.14, glutamine N-phenylacetyltransferase
Equation: phenylacetyl-CoA + L-glutamine = N(2)-phenylacetyl-L-glutamine + CoA + H(+)
Left side:
- phenylacetyl-CoA [phenylacetyl-CoA(4−)]: CHEBI:57390; formula C29H38N7O17P3S, charge -4; SMILES CC(C)(COP(=O)([O-])OP(=O)([O-])OC[C@H]1O[C@@H](n2cnc3c(N)ncnc32)[C@H](O)[C@@H]1OP(=O)([O-])[O-])[C@@H](O)C(=O)NCCC(=O)NCCSC(=O)Cc1ccccc1
- L-glutamine [L-glutamine zwitterion]: CHEBI:58359; formula C5H10N2O3, charge 0; SMILES NC(=O)CC[C@H]([NH3+])C(=O)[O-]
Right side:
- N(2)-phenylacetyl-L-glutamine [N2-phenylacetyl-L-glutaminate]: CHEBI:58310; formula C13H15N2O4, charge -1; SMILES NC(=O)CC[C@H](NC(=O)Cc1ccccc1)C(=O)[O-]
- CoA [coenzyme A(4−)]: CHEBI:57287; formula C21H32N7O16P3S, charge -4; SMILES CC(C)(COP(=O)([O-])OP(=O)([O-])OC[C@H]1O[C@@H](n2cnc3c(N)ncnc32)[C@H](O)[C@@H]1OP(=O)([O-])[O-])[C@@H](O)C(=O)NCCC(=O)NCCS
- H(+) [hydron]: CHEBI:15378; formula H, charge 1; SMILES [H+]
Reaction SMILES (left to right): CC(C)(COP(=O)([O-])OP(=O)([O-])OC[C@H]1O[C@@H](N2C=NC3=C2N=CN=C3N)[C@H](O)[C@@H]1OP(=O)([O-])[O-])[C@@H](O)C(=O)NCCC(=O)NCCSC(=O)CC1=CC=CC=C1.NC(=O)CC[C@H]([NH3+])C(=O)[O-]>>NC(=O)CC[C@H](NC(=O)CC1=CC=CC=C1)C(=O)[O-].CC(C)(COP(=O)([O-])OP(=O)([O-])OC[C@H]1O[C@@H](N2C=NC3=C2N=CN=C3N)[C@H](O)[C@@H]1OP(=O)([O-])[O-])[C@@H](O)C(=O)NCCC(=O)NCCS.[H+]
Status: approved, chemically balanced.
Gene Ontology function: GO:0047947 glutamine N-phenylacetyltransferase activity
Cross-references: MetaCyc GLUTAMINE-N-PHENYLACETYLTRANSFERASE-RXN; Reactome R-HSA-177160.3; KEGG R02576

Literature: PMID:13491597
